Reaction: Sulfate + Sulfate transporter <-> Protein-Sulfate complex (SABIO-RK)

Escherichia coli: enzyme, cysZ (P0A6J3). Source: The Escherichia coli CysZ is a pH dependent sulfate transporter that can be inhibited by sulfite (PMID 24657232).
  Sulfate transporter + Sulfate => Protein-Sulfate complex